Diethylhexyl Phthalate
Canis lupus familiaris, Comparative Toxicogenomics Database, MeSH D004051

Diethylhexyl Phthalate results in increased activity of protein:
- NR1I3 (PMID 27732639)
